Caption: This figure summarizes the possible effects of cellular stresses in neurons observed in Alzheimer's disease. In sensitive neurons to stress, it is proposed that mTOR and p70S6K activations as well as tau phosphorylation are reduced whereas in more resistant neurons, these signalling pathway are maintained.
Paper: mTOR-dependent signalling in Alzheimer's disease. Jin-Jing Pei, et al. J Cell Mol Med. 2008 Dec;12(6b):2525-2532. PMC3828871, F2
Pathway figure: This figure summarizes the possible effects of cellular stresses in neurons observed in Alzheimer's disease
